Pathway figure: FGF19 promotes epithelial-mesenchymal transition in hepatocellular carcinoma cells by modulating the GSK3B/Beta- catenin signaling cascade via FGFR4 activation
Paper: FGF19 promotes epithelial-mesenchymal transition in hepatocellular carcinoma cells by modulating the GSK3β/β- catenin signaling cascade via FGFR4 activation. Huakan Zhao, et al. Oncotarget. 2016 Mar 22;7(12):13575-13586. PMC4924662, F6
Text mining of the figure suggests these Homo sapiens genes: FGF19, GSK3B, CTNNB1, CDH5, CDH1, FGFR4

Caption: In HCC cells, high concentration of FGF19 from autocrine, paracrine and endocrine secretion constitutively activates FGFR4, resulting in phosphorylating GSK3β at S9, which in favor of increased active β-catenin in nuclear. Nuclear β-catenin represses E-cadherin expression to promote EMT through enhancing the expression of Snail1 and Twist.
